Pathway figure: Tumor type‐specific protein network profile
Paper: Multidimensional Proteomic Landscape Reveals Distinct Activated Pathways Between Human Brain Tumors. Shuang Yang, et al. Adv Sci (Weinh). 2025 Feb;12(7). PMC11831486, F3
Possible Homo sapiens genes, matched automatically to the figure's text: SRC, RAC2, ITGA2, FN1, RHOA, FLNB, FLNC, FLNA, COL2A1, MYL9, GAL, ELMO1, GNB2, GNG8, GNG2, GNG4, GNG10, GNG7, PREX1, RAF1, THBS1, PTK2, TLN2, VCL, THBS2, COL1A2, AKT3, VTN, TNR, COL1A1, FOXO3, PCK2, IL3RA, TSC2, MTOR, GNAQ, LMNA, CTNND2, MAP1B, MAP2, KRT19, GSK3A, DPYSL2, GSK3B, HNRNPC, DSP, CSNK1A1, ADD2, CTNNA1, KRT8, MARCKS, IRS2, CTNND1, PEBP1, KRT18

Caption: Tumor type‐specific protein network profile. A) Enriched pathways associated with dysregulated protein and phosphosite outlier expression in BrM (n = 60) versus Glioma (n = 54). Benjamini‐Hochberg FDR method, adjusted p < 0.05 and FC > 2 or <0.5. B) Representative scatter plot of protein and phosphosite intensities in BrM (n = 48) and Glioma (n = 49) (* p < 0.05, ** p < 0.01, *** p < 0.001, mean ± SEM). C) Kinase‐substrate networks of significantly altered phosphorylation sites in BrM versus glioma
